Terpendole B (cpd31169) in ModelSEED biochemistry

formula C27H35NO3, charge 0, mass 421.2617; SMILES CC(C)(O)[C@@H]1C[C@H]2O[C@@]23[C@H](CC[C@@]2(C)[C@H]3CC[C@H]3Cc4c([nH]c5ccccc45)[C@@]32C)O1; InChIKey ZUYOYPXENZYYBN-SDVLGWPOSA-N

KEGG C20528

Formed in:
- 12-Demethyl-11,12-dehydropaspaline <=> Terpendole B (rxn40328)
Consumed in:
- Terpendole B => Terpendole G (rxn40213)
- Terpendole B => 13-Desoxyterpendole I (rxn40329)